MNXR155031: (E)-hexadeca-2-enoyl-l-carnitine:carnitine antiport (Cytosol to mitochondria)

Reaction: (2E)-hexadecenoyl-l-carnitine (MNXM1093112) [side 1] + (R)-carnitine (MNXM1105737) [side 2] = (2E)-hexadecenoyl-l-carnitine (MNXM1093112) [side 2] + (R)-carnitine (MNXM1105737) [side 1]
Mass and charge balanced. Transport between compartments.
Compounds:
- (2E)-hexadecenoyl-l-carnitine (MNXM1093112; biggM:hd2crn)
- (R)-carnitine (MNXM1105737; chebi:16347), C7H15NO3, charge 0, SMILES C[N+](C)(C)C[C@H](O)CC(=O)[O-]

The same reaction in each source database:
- BiGG CARN1612Et_m ((E)-hexadeca-2-enoyl-l-carnitine:carnitine antiport (Cytosol to mitochondria)): L-Carnitine [cytosol] + (2E)-hexadecenoyl-l-carnitine [mitochondrion] = L-Carnitine [mitochondrion] + (2E)-hexadecenoyl-l-carnitine [cytosol]
